Pathway: (R)-pantothenate biosynthesis
Organism: Legionella pneumophila (strain Lens)

Class: Cofactor biosynthesis

Sub-pathway: (R)-pantoate from 3-methyl-2-oxobutanoate
Step 1 of 2: 3-methyl-2-oxobutanoate hydroxymethyltransferase, gene panB (lpl2588), UniProt Q5WTD7, EC 2.1.2.11
  (6R)-5,10-methylene-5,6,7,8-tetrahydrofolate + 3-methyl-2-oxobutanoate + H2O = 2-dehydropantoate + (6S)-5,6,7,8-tetrahydrofolate [RHEA:11824]
  Cofactors: Mg(2+)
  Location: Cytoplasm
  Function: Catalyzes the reversible reaction in which hydroxymethyl group from 5,10-methylenetetrahydrofolate is transferred onto alpha-ketoisovalerate to form ketopantoate.
  Evidence for the pathway: by sequence model

Sub-pathway: beta-alanine from L-aspartate
Step 1 of 1: Aspartate 1-decarboxylase, gene panD (lpl2856), UniProt Q5WSM2, EC 4.1.1.11
  L-aspartate + H(+) = beta-alanine + CO2 [RHEA:19497]
  Cofactors: pyruvate
  Location: Cytoplasm
  Function: Catalyzes the pyruvoyl-dependent decarboxylation of aspartate to produce beta-alanine.
  Evidence for the pathway: by sequence model

Sub-pathway: (R)-pantothenate from (R)-pantoate and beta-alanine
Step 1 of 1: Pantothenate synthetase, gene panC (lpl2589), UniProt Q5WTD6, EC 6.3.2.1
  (R)-pantoate + beta-alanine + ATP = (R)-pantothenate + AMP + diphosphate + H(+) [RHEA:10912]
  Location: Cytoplasm
  Evidence for the pathway: by sequence model
